ginsenoside Rh1 (cpd33419) in ModelSEED biochemistry

formula C36H62O9, charge 0, mass 638.88; SMILES CC(C)=CCCC(C)(O)[C@H]1CC[C@]2(C)[C@@H]1[C@H](O)C[C@@H]1[C@@]3(C)CC[C@H](O)C(C)(C)[C@@H]3[C@@H](O[C@@H]3O[C@H](CO)[C@@H](O)[C@H](O)[C@H]3O)C[C@]12C; InChIKey RAQNTCRNSXYLAH-RFCGZQMISA-N

Synonyms: (20S)-ginsenoside Rh1; (3beta,6alpha,12beta)-3,12,20-trihydroxydammar-24-en-6-yl beta-D-glucopyranoside

MetaCyc CPD-15446; ChEBI 142487

Formed in:
- H2O + Ginsenoside Rf => D-Glucose + ginsenoside Rh1 (rxn40494)
- UDP-glucose + Protopanaxatriol <=> UDP + H+ + ginsenoside Rh1 (rxn40497, EC 2.4.1.dw)
- H2O + ginsenoside Rg2 <=> L-Rhamnose + ginsenoside Rh1 (rxn43409)
- UDP-glucose + (20S)-protopanaxatriol <=> UDP + H+ + ginsenoside Rh1 (rxn54580)
Consumed in:
- dTDP-rhamnose + ginsenoside Rh1 <=> H+ + dTDP + ginsenoside Rg2 (rxn45035)
- H2O + ginsenoside Rh1 => D-Glucose + Protopanaxatriol (rxn46183)